Organism: Staphylococcus aureus (strain JH1)

Regulator: Arginine repressor, gene argR (SaurJH1_1612), UniProt A6U1Z2
  Location: Cytoplasm
  Function: Regulates arginine biosynthesis genes.

Sub-pathway: N(2)-acetyl-L-ornithine from L-glutamate
Step 2 of 4: Acetylglutamate kinase, gene argB (SaurJH1_0172), UniProt A6TXW6, EC 2.7.2.8
  N-acetyl-L-glutamate + ATP = N-acetyl-L-glutamyl 5-phosphate + ADP [RHEA:14629]
  Location: Cytoplasm
  Evidence for the pathway: by sequence model

Sub-pathway: carbamoyl phosphate from bicarbonate
Step 1 of 1: Carbamoyl phosphate synthase large chain, gene carB (SaurJH1_1287), UniProt A6U122, EC 6.3.4.16, 6.3.5.5
  hydrogencarbonate + L-glutamine + 2 ATP + H2O = carbamoyl phosphate + L-glutamate + 2 ADP + phosphate + 2 H(+) [RHEA:18633]
  hydrogencarbonate + NH4(+) + 2 ATP = carbamoyl phosphate + 2 ADP + phosphate + 2 H(+) [RHEA:18029]
  Cofactors: Mg(2+), Mn(2+)
  Evidence for the pathway: by sequence model

Sub-pathway: L-arginine from L-ornithine and carbamoyl phosphate
Step 2 of 3: Argininosuccinate synthase, gene argG (SaurJH1_0980), UniProt A6U068, EC 6.3.4.5
  L-citrulline + L-aspartate + ATP = 2-(N(omega)-L-arginino)succinate + AMP + diphosphate + H(+) [RHEA:10932]
  Location: Cytoplasm
  Evidence for the pathway: by sequence model
Step 3 of 3: Argininosuccinate lyase, gene argH (SaurJH1_0979), UniProt A6U067, EC 4.3.2.1
  2-(N(omega)-L-arginino)succinate = fumarate + L-arginine [RHEA:24020]
  Location: Cytoplasm
  Evidence for the pathway: by sequence model

Pathway: L-arginine biosynthesis (amino-acid biosynthesis) in Staphylococcus aureus (strain JH1).
